Pathway figure: Exosomes mediate crosstalk between kidney cells
Paper: Emerging roles of exosomes in the diagnosis and treatment of kidney diseases. Huanhuan Cao, et al. Front Pharmacol. 2025;16(NA). PMC12041035, F3
Possible Homo sapiens genes, matched automatically to the figure's text: TNF, TEC, MIR1269B, FBLN1, HK2

Caption: Exosomes mediate crosstalk between kidney cells. The exosomal miR-19b-3p derived from renal TECs is significantly elevated in acute or chronic kidney injury models, leading to M1 phenotypic polarization through internalization by macrophages and targeting the NF-κB/SOCS-1 pathway (Lv et al., 2020). Additionally, the downregulation of miR-1269b in HG-treated HK-2 cells can lead to the increased expression of fibronectin-1 (FBLN1), thereby promoting EMT within these cells (Tsai et al., 2021). HG-induced GECs secrete exosomes rich in TGF-β1 mRNA, which are subsequently internalized by GMCs and mediate GMC activation via the TGF-β1/Smad signaling pathway. Furthermore, exosomes abundant in circRNAs are released to enhance α-smooth muscle actin (α-SMA) expression in GMCs and induce the EMT. Notably, HG-treated GECs also release exosomes rich in TGF-β1 mRNA, which contribute to EMT and podocyte dysfunction through the activation of the Wnt/β-catenin signaling pathway (Hu et al., 2024)
